Nitric Oxide Donors
Homo sapiens, Comparative Toxicogenomics Database, MeSH D020030

Nitric Oxide Donors results in decreased secretion of protein:
- CCL5, CXCL10, IL10, IL5 (PMID 13678430)

Nitric Oxide Donors results in decreased expression of protein:
- CD86, IL12B (PMID 13678430)
- HIF1A (PMID 20110409)

Nitric Oxide Donors results in increased secretion of protein:
- IFNG, TNF (PMID 13678430)

Nitric Oxide Donors results in increased nitrosation of protein:
- AKR1B1 (PMID 19061876)

Interactions in context:
- [Nitric Oxide Donors results in increased abundance of Nitric Oxide] which results in increased expression of TP53 protein (PMID 10608825)

Effects on cell and tissue processes:
- Nitric Oxide Donors inhibits the reaction [lead chloride results in increased positive regulation of reactive oxygen species biosynthetic process], in MCF-7 Cells (PMID 25410796)
